Lipoprotein biosynthesis (diacylglyceryl transfer) in Salmonella enteritidis PT4 (strain P125109)

Class: Protein modification

Member: Phosphatidylglycerol--prolipoprotein diacylglyceryl transferase, gene lgt (SEN2844), UniProt B5QWT4, EC 2.5.1.145
  L-cysteinyl-[prolipoprotein] + a 1,2-diacyl-sn-glycero-3-phospho-(1'-sn-glycerol) = an S-1,2-diacyl-sn-glyceryl-L-cysteinyl-[prolipoprotein] + sn-glycerol 1-phosphate + H(+) [RHEA:56712]
  Location: Cell inner membrane; Multi-pass membrane protein
  Function: Catalyzes the transfer of the diacylglyceryl group from phosphatidylglycerol to the sulfhydryl group of the N-terminal cysteine of a prolipoprotein, the first step in the formation of mature lipoproteins.
  Evidence for the pathway: by sequence model
